# Shikimate dehydrogenase (NADP(+)) (gene AROE, UniProt Q1JKT5, HMDBP12962); also called SDH

Organism: Streptococcus pyogenes MGAS9429
EC: 1.1.1.25
Specific function: Involved in the biosynthesis of the chorismate, which leads to the biosynthesis of aromatic amino acids. Catalyzes the reversible NADPH linked reduction of 3-dehydroshikimate (DHSA) to yield shikimate (SA).
Domains: Shikimate_dh_N (PF08501), SDH_C (PF18317)

## Associated metabolites
D-Erythrose

## Pathways
Biosynthesis of amino acids (map01230); Biosynthesis of secondary metabolites (map01110); chorismate biosynthesis; Phenylalanine, tyrosine and tryptophan biosynthesis (map00400)

## Gene Ontology
Biological process: cellular amino acid biosynthetic process; aromatic amino acid family biosynthetic process; chorismate biosynthetic process; shikimate metabolic process
Molecular function: NADP binding; shikimate 3-dehydrogenase (NADP+) activity

## References
PMID 16636287